Pathway figure: Conceptual systems framework in NPDs (BD/SZ/MD), and lithium treatment amelioration of mitochondrial (mt) functions in distinct pathways
Paper: Mitochondria under the spotlight: On the implications of mitochondrial dysfunction and its connectivity to neuropsychiatric disorders. Mara Zilocchi, et al. Comput Struct Biotechnol J. 2020;18:2535-2546. PMC7522539, F1
Text mining of the figure suggests these Homo sapiens genes: CTNNB1, MARCKS, BDNF

Caption: Conceptual systems framework in NPDs (BD/SZ/MD), and lithium treatment amelioration of mitochondrial (mt) functions in distinct pathways. (A) Genetic variants from GWAS will allow the discovery of NPD-associated mt risk genes. A CRISPR-based chemical-genetic interaction screening can unveil NPD-relevant mt targets inhibited by a small molecule. Here, knockouts (or knockdowns) of the interacting gene of NPD-associated mt risk factors is lethal when cells are treated with small molecule. Artificial intelligence (AI) methods, such as deep learning can be employed towards de novo drug discovery and combinatorial drug screening. By utilizing iPSC-derived neurons or 3D brain organoids from NPD patients vs. healthy subjects, loss (dotted lines)-or gain (thick lines) of protein–protein interactions (PPIs), gene expression in distinct cell states (OPC, oligodendrocytes; NPCs, Neural progenitor cells), and genetic interaction networks (i.e. two functionally linked single gene knockouts show lethal phenotype) can be mapped to pinpoint specific or common pathological macromolecular complexes (identified from PPI networks) or pathways involved in the pathophysiology of BD/SZ/MD. Integration of PPIs with co-expression profiles from scRNA-seq should uncover functional modules and driver genes of NPDs. Notably, a gene knockout that show chemical-genetic interaction with a small molecule should display lethal with a mutation in the drug target gene. Thus, comparing genetic interactions with chemical-genetic interaction profiles will identify mt pathway targets modulated by small molecule. Collectively, integration of these orthogonal datasets in various combinations should generate a higher order pathway-level understanding of NPD-related mt genes and in the discovery of disease biomarkers and drug targets. (B) Lithium inhibits GSK-3 pathway, allowing the translocation of β-catenin to the nucleus and transcription of pro-survival factors. Lithium prevents mt translocation of GSK-3 and improves oxidative phosphorylation (OXPHOS). (C) Lithium impedes the phosphoinositol cycle, reducing myoinositol levels and, consequently, blocking the activation of PKC pathway. Inhibition of this pathway prevents destabilization of neuronal membranes, increased long-term potentiation, and induction of apoptosis. (D) BCL-2 and BDNF factors are improved via ERK activation. Increased expression of these two proteins ameliorates neurotransmission, avoids mt Ca2+ overload and prevents cytochrome c release.
